MNXR174996: beta-glucan-transporting ATPase

Reaction: H(+) (MNXM1) [side 1] + ADP (MNXM40333) [side 1] + D-cellotriose (MNXM5664) [side 2] + phosphate (MNXM9) [side 1] = ATP (MNXM3) [side 1] + D-cellotriose (MNXM5664) [side 1] + H2O (WATER) [side 1]
Mass and charge balanced. Transport between compartments.
EC numbers: 3.6.3.42 (Transferred entry: 7.5.2.3)

The same reaction in each source database:
- ModelSEED rxn18692 (beta-glucan-transporting ATPase; 3.6.3.42-RXN.ce.metaexp.CELLOTRIOSE_CELLOTRIOSE; ATP phosphohydrolase (beta-glucan-exporting)): H2O [inside] + ATP [inside] + Cellotriose [inside] = ADP [inside] + Phosphate [inside] + H+ [inside] + Cellotriose [outside]
